Neutrophils in Glioma and Brain Metastases
Roles of Neutrophils in Glioma and Brain Metastases. Ya-Jui Lin, et al. Front Immunol. 2021;12:701383. PMC8411705, F2

Neutrophils in tumor microenvironment. TANs participate in different stages of tumorigenesis, and are polarized into N2 (pro-tumor) in the presence of TGF-β, and polarized into N1 (antitumor) in the presence of IFN-β in the TME. (A) APC-like neutrophils from immature neutrophils with presence of GM-CSF and IFNγ express MHC I/II and the co-stimulatory molecules CD86, 4-1BB ligand (4-1BBL) and OX40 ligand (OX40L), which enhance T cell immunity. UTCαβ, essential for effective antitumor immunity, can be polarized to a type 1 immune response and IFNγ production through IL-12 production from macrophage which was amplified by neutrophils. Different stimuli (G-CSF) and chemokines of CXCL5/8, and CCL2, LPS, and IFNβ promote an oxidative burst and the production of hydrogen peroxide (H2O2), as well as blocking TGFβ pathway. Collectively, H2O2 triggers the activation and opening of TRPM2, and further leads to a lethal influx of calcium (Ca2+) into tumor cells. (B) N2 phenotype promoted the tumor growth, angiogenesis, and immunosuppression. Neutrophils express immune check point receptor of PDL1 and VISTA. They also have been shown expression of ARG1, ROS, and NO in the presence of G-CSF and TGFβ in TME, which inactivate T cells. HMGB1 from the release of NETs can activate TLR9-depedent pathway which sustain tumor cells proliferation. NE and MMP9 cleave laminin-111, and then cleaved laminin-111 triggers the proliferation of tumor cells through activation of integrin signaling. Neutrophils promote angiogenesis through the release of the pro-angiogenic factors BV8, S100A8/9, and MMP9 that activate VEGFA. TANs, tumor-associated neutrophils; IFN-β, Interferon-β; TGF-β, transforming growth factor-β; TME, tumor microenvironment; GM-CSF, granulocyte–macrophage colony- stimulating factor; IFNγ, Interferon- γ; CXCL5/8, CXC-chemokine ligand 5/8; CCL2, CC-chemokine ligand 2; LPS, lipopolysaccharide; TRPM2, transient receptor potential cation channel, subfamily M, member 2; UTCαβ, CD4–CD8–TCRαβ+ double-negative unconventional T cells; PDL1, programmed cell death 1 ligand 1;VISTA, and V-domain immunoglobulin suppressor of T cell activation; Arg-1, arginase 1; ROS, reactive oxygen species; NO, nitric oxide; G-CSF, granulocyte colony-stimulating factor; HMGB1, high mobility group protein 1; NETs, Neutrophil extracellular traps; TLR9, Toll-like receptor 9; NE, neutrophil elastase; MMP9 matrix metalloproteinase 9; VEGFA, vascular endothelial growth factor A.

Automatic matches of the figure's words to Homo sapiens gene names (unchecked): POLI, IFNG, CXCL8, CCL2, TRPM2, MMP9, HMGB1, CD86, TLR9, CD4, VEGFA
